Enzyme: 3,4-dichloroaniline N-malonyltransferase
EC 2.3.1.114
Class: Transferases > Acyltransferases > Transferring groups other than aminoacyl groups
Systematic name: malonyl-CoA:3,4-dichloroaniline N-malonyltransferase

Reaction
  malonyl-CoA + 3,4-dichloroaniline = CoA + N-(3,4-dichlorophenyl)-malonamate

Reactions in KEGG
  Malonyl-CoA + 3,4-Dichloroaniline <=> CoA + N-(3,4-Dichlorophenyl)-malonamate (R04050)

Substrates
  malonyl-CoA; 3,4-dichloroaniline

Products
  CoA; N-(3,4-dichlorophenyl)-malonamate

History
  EC 2.3.1.114 created 1989

References
  Matern U et al. N-malonyltransferases from peanut. Arch Biochem Biophys 235:218-27 (1984) PMID:6497391
